Caption: Proposed model illustrating the necessity of HSP60 in planarian regeneration and tissue homeostasis. (A) HSP60 functions in maintaining the integrity of mitochondria, which show distinct morphology and function in stem cells and intestinal cells. Intestinal cells depend on mitochondria to produce ATP for nutrient turnover, and to release nutrients for stem cells and other types of cells. Stem cells mainly depend on glycolysis to produce ATP for genes transcription and protein synthesis, and also depend on the pentose phosphate pathway (PPP) to produce nucleotides for DNA replication. Mitochondria in stem cells are related to maintaining pluripotency. (B) Intestinal branches can extend to the tip of planarian head. Activating and releasing of cathepsin L from intestinal cells induced by RNAi-Djhsp60 may be the reason for head regression.
Paper: Djhsp60 Is Required for Planarian Regeneration and Homeostasis. Kexue Ma, et al. Biomolecules. 2022 Jun;12(6):808. PMC9221281, F12
Pathway figure: Djhsp60 Is Required for Planarian Regeneration and Homeostasis
